Expression of NOTCH2NL genes

Organism: Homo sapiens
Source: Reactome R-HSA-9911233

The NOTCH2NL gene family includes four genes, NOTCH2NLA, NOTCH2NLB, NOTCH2NLC, and NOTCH2NLR, which originated from the partial duplication of the first four exons and introns of the NOTCH2 gene. Three of the duplicated genes, NOTCH2NLA, NOTCH2NLB, and NOTCH2NLC, reside at the chromosomal band 1q21.1, while NOTCH2NLR resides at 1p12, in the vicinity of NOTCH2. NOTCH2NLA was originally cloned as a gene highly expressed in white blood cells (Duan et al. 2004). Several studies suggest that ,NOTCH2NL genes may have played a role in the evolutionary expansion of the human brain (Florio et al. 2018, Fiddes et al. 2018, Suzuki et al. 2018, Lodewijk et al. 2020). NOTCH2NL genes are present only in the Hominidae family and, while they are functional in humans, they exist as pseudogenes in chimpanzees and gorillas. In addition, these genes are highly expressed during brain development (Florio et al. 2018) and have the ability to delay differentiation of neuronal progenitors (Fiddes et al. 2018, Suzuki et al. 2018). The study of sequence polymorphism and copy number variation in NOTCH2NL genes in modern humans (Fiddes et al. 2018, Lodewijk et al. 2020), and comparative analysis of NOTCH2NL gene sequences between modern humans, Denisovans and Neanderthals (Lodewijk et al. 2020), is suggestive of an ongoing adaptive evolution of modern human NOTCH2NL genes trending toward lower levels of NOTCH2NL proteins. Downstream of each of the NOTCH2NL genes is an NBPF gene in the same orientation as its NOTCH2NL partner and co-expressed with it (NBPF10 downstream of NOTCH2NLA, NBPF14 downstream of NOTCH2NLB, NBPF19 downstream of NOTCH2NLC, and NBPF26 downstream of NOTCH2NLR), and these NOTCH2NL-NBPF pairs likely function in a coordinated, complementary fashion to promote neurogenesis and human brain expansion (Fiddes et al. 2019).
The neurodevelopmental disorder known as 1q21.1 distal deletion/duplication syndrome involves copy number gain or loss of the 1q21.1 chromosomal region that includes NOTCH2NLA and NOTCH2NLB genes. Copy number loss is associated with microcephaly, while copy number gain is associated with macrocephaly (Fiddes et al. 2018), and both gain and loss are accompanied with severe neurological disorders (Fiddes et al. 2018, Lodewijk et al. 2020). Breakpoints within NOTCH2NL gene loci are also associated with neurological disorders (Lodewijk et al. 2020).
Expansion of the GGC repeat in the 5’UTR of the NOTCH2NLC gene was identified as an important contributor to neuronal intranuclear inclusion disease (NIID) and may play a role in other neurodegenerative disorders such as Parkinson’s disease, Alzheimer’s disease, frontotemporal dementia (FTD), and amyotrophic lateral sclerosis (ALS), to name a few. The underlying pathogenic mechanism has not been elucidated. For review of NOTCH2NLC-related trinucleotide expansion disorders, please refer to Cao et al. 2021 and Huang et al. 2021.
References, PMID: 29856955, 29856954, 14673143, 32330268, 29561261, 31087184, 34333668, 34718964

Part of: Pre-NOTCH Transcription and Translation

Steps, following the curated links (steps without a link are placed after those that make their inputs):

Reaction 1: Transcription of NOTCH2NLA gene
N2N gene (NOTCH2NLA) [nucleoplasm] => NOTCH2NLA mRNA [cytosol]
The NOTCH2NLA (also known as N2N or NOTCH2NL) gene, reported to consist of six exons by Duan et al. 2004, and of five exons by Fiddes et al. 2018 and Suzuki et al. 2018, localizes to the chromosomal band 1q21.1 and originates from the partial duplication of the NOTCH2 gene, which localizes to the chromosomal band 1p12 (Duan et al. 2004, Florio et al. 2018) or from duplication of the NOTCH2NLR gene (Fiddes et al. 2019). The 211 N-terminal amino acids correspond to the EGF repeats 1 to 6 of NOTCH2 (the EGF repeats 1 and 6 of NOTCH2 are incomplete in NOTCH2NLA) (Duan et al. 2004) and the 24 C-terminal amino acids are unique to NOTCH2NLA (Duan et al. 2004). The exon sequences of NOTCH2NLA are almost completely identical to corresponding exons of NOTCH2, while corresponding introns are more divergent (Duan et al. 2004). Fiddes et al. 2018 and Suzuki et al. 2018 reported that the duplicated segment of the NOTCH2 gene in NOTCH2NLA, NOTCH2NLB, NOTCH2NLC, and NOTCH2NLR includes the promoter region of NOTCH2 and exons 1-4 of NOTCH2 that encode EGF repeats 1-6. The duplicated segment does not include the NOTCH2 gene regions that encode the transmembrane and cytoplasmic domains (Fiddes et al. 2018). NOTCH2 introns 1-4 are also included in the duplicated segment (Suzuki et al. 2018). The fifth exon of NOTCH2NLA, NOTCH2NLB, NOTCH2NLC, and NOTCH2NLR is derived from the NOTCH2 intronic sequence (intron 4 of NOTCH2) and encodes a C-terminus of ~20 amino acids unique to NOTCH2NL proteins (Fiddes et al. 2018, Suzuki et al. 2018). Several polymorphic alleles (paratypes) of NOTCH2NLA, NOTCH2NLB and NOTCH2NLC genes exist in humans that mainly differ in their start and stop codons, thus producing polymorphic protein isoforms of different lengths (Fiddes et al. 2018). Occasionally, a protein product of an identical sequence can be produced by paratypes of two different NOTCH2NL genes (Fiddes et al. 2018). While all NOTCH2NL paratypes are transcribed, paratypes containing premature stop codons may not be translated (Fiddes et al. 2018). In addition to the specific combination of NOTCH2NL paratypes (called NOTCH2NL haplotype), individuals can also differ by the total copy number of NOTCH2NL genes, due to variability in the number of the copies of NOTCH2NLC (Fiddes et al. 2018).
NOTCH2NLA is widely expressed, with its expression pattern and levels largely overlapping with NOTCH2 (Duan et al. 2004). The highest NOTCH2NLA mRNA levels are seen in leukocytes and lymph nodes (Duan et al. 2004). NOTCH2NLA was identified as one of human-specific genes that are highly expressed in human cortical neuronal progenitor cells, both the apical (ventricular) radial glia (aRG) and the basal (outer) radial glia (bRG)(Florio et al. 2018). In the human fetal neocortical wall, the expression of NOTCH2NLA mRNA is restricted to the ventricular zone, one of the three germinal zones (regions that serve as primary sites for neurogenesis in the developing brain (Florio et al. 2018). Total NOTCH2NL mRNA levels in aRG, bRG, and differentiating neurons are within the same range as NOTCH2 mRNA levels (Florio et al. 2018). By single cell transcriptomic analysis of combined expression of NOTCH2NL genes expression in multiple regions of human fetal brains ranging in age from 11 to 21.5 gestational weeks, it was found that the expression pattern of NOTCH2NLs closely resembles the expression pattern of NOTCH2, as could be expected from their duplicated NOTCH2 promoter regions, with the highest levels in various radial glia (RG) populations, including bRG, as well as astrocytes and microglia (Fiddes et al. 2018, Fiddes et a. 2019). Detailed analysis of expression of different NOTCH2NL paratypes in human embryonic stem cells (hESCs) shows that transcripts of some paratypes are more abundant (Fiddes et al. 2018). NOTCH2 is highly expressed throughout human embryonic corticogenesis, reaching a peak at gestational week 9, while NOTCH2NLA and NOTCH2NLB are expressed at lower levels between gestational weeks 7 and 9 and their expression increases at later stages, in gestational week 21, including in the germinal zones of the cortical wall, such as the outer subventricular zone (oSVZ) (Suzuki et al. 2018). Overall, levels of NOTCH2NLA mRNA are lower than levels of NOTCH2NLB mRNA during human embryonic corticogenesis (Suzuki et al. 2018). By RNA in situ hybridization, NOTCH2 mRNA is expressed mostly along the apical part of the ventricular zone of the developing human brain, while mRNAs of NOTCH2NLs are detected throughout the ventricular zone (Suzuki et al. 2018). In an hESC-based model of human cortical neurogenesis, NOTCH2 is highly expressed in all the stages, while the expression level of NOTCH2NLs steadily increases until two months of differentiation.
NOTCH2NLA mRNA is spliced and polyadenylated (Duan et al. 2004).
While the predicted molecular mass of NOTCH2NLA is 26 kDa, its actual mass is closer to 36 kDa, which suggests that the EGF repeats of NOTCH2NLA may undergo glycosylation similar to EGF repeats of NOTCH2 (Duan et al. 2004).
NOTCH2NLA is distributed throughout the cell (Duan et al. 2004) and also secreted (Duan et al. 2004, Fiddes et al. 2018).
Electroporation of the human NOTCH2NLA gene into embryonic day 13.5 mouse embryos in utero under the control of a constitutive promoter in neocortical aRGs promotes proliferation of the basal progenitors in the mouse embryonic neocortex (Florio et al. 2018). Cortical organoids generated from hESCs in which CRISPR/Cas9 was used to homozygously delete NOTCH2NLA and NOTCH2NLB genes, and heterozygously delete the NOTCH2NLC gene, while NOTCH2 and NOTCH2NLR genes were unaffected, show early maturation and reduced size, along with the increased expression of neuronal differentiation genes such as BCL11B (CTIP2), DLX1, SEMA3A, UNC5D, and FGFR2, suggesting that the role of NOTCH2NLss is to delay differentiation of neuronal progenitors (Fiddes et al. 2018).
References, PMID: 29856955, 29856954, 14673143, 29561261, 31087184
Leads to: step 2

Reaction 2: Translation of NOTCH2NLA mRNA
NOTCH2NLA mRNA [cytosol] => NOTCH2NLA [extracellular region]
NOTCH2NLA mRNA is translated into NOTCH2NLA protein. The 211 N-terminal amino acids of NOTCH2NLA correspond to the EGF repeats 1 to 6 of NOTCH2 (the EGF repeats 1 and 6 of NOTCH2 are incomplete in NOTCH2NLA) (Duan et al. 2004) and the 24 C-terminal amino acids are unique to NOTCH2NLs (Duan et al. 2004, Fiddes et al. 2018, Suzuki et al. 2018). NOTCH2NLA does not possess regions corresponding to transmembrane and cytoplasmic domains of NOTCH2 (Fiddes et al. 2018).
While the predicted molecular mass of NOTCH2NLA is 26 kDa, its actual mass is closer to 36 kDa, which suggests that the EGF repeats of NOTCH2NLA may undergo glycosylation similar to EGF repeats of NOTCH2 (Duan et al. 2004).
NOTCH2NLA is distributed throughout the cell (Duan et al. 2004) and also secreted (Duan et al. 2004, Fiddes et al. 2018).
References, PMID: 29856955, 29856954, 14673143
Leads to: step 3
Leads on, in another pathway, to: NOTCH2NLB, (NOTCH2NLA, NOTCH2NLC) bind DLL1, (DLL4, JAG1, JAG2) (in NOTCH2 Activation and Transmission of Signal to the Nucleus)

Reaction 3: ELANE binds NOTCH2NLA
ELANE + NOTCH2NLA => ELANE:NOTCH2NLA
Takes place in: extracellular region
ELANE (also known as ELA2 or NE), a human neutrophil elastase, is a serine protease that interacts with NOTCH2NLA (also known as N2N or NOTCH2NL), as initially detected in a yeast two hybrid screen and confirmed in vitro, using GST-tagged NOTCH2NLA and radioactively labeled ELANE (Duan et al. 2004). The experimental evidence suggests that the C-terminus of ELANE is involved in NOTCH2NLA binding (Duan et al. 2004). The C-terminus of NOTCH2NLA is required but not sufficient for the interaction with ELANE (Duan et al. 2004).
Disease variants involving the C-terminus of ELANE, which are the underlying cause of human hereditary neutropenia, diminish the interaction between ELANE and NOTCH2NLA (Duan et al. 2004).
Where:
  ELANE:NOTCH2NLA = complex of ELANE, NOTCH2NLA
References, PMID: 14673143
Leads to: step 4

Reaction 4: ELANE cleaves NOTCH2NLA
ELANE:NOTCH2NLA => NOTCH2NLA(1-?) + ELANE + NOTCH2NLA(?-236)
Takes place in: extracellular region
Enzyme or catalyst: ELANE:NOTCH2NLA, serine-type endopeptidase activity (active unit: ELANE) (EC 3.4.21.-)
ELANE (also known as ELA2 or NE), a human neutrophil elastase, is a serine protease that interacts with NOTCH2NLA (also known as N2N or NOTCH2NL) and cleaves it within EGF repeats (Duan et al. 2004). ELANE-mediated proteolysis of NOTCH2NLA is slowed down by the C-terminus of NOTCH2NLA (Duan et al. 2004). Some of the ELANE mutations that cause cyclic and severe congenital neutropenia disrupt the interaction between NOTCH2NLA and ELANE and impair ELANE-mediated NOTCH2NLA proteolysis (Duan et al. 2004). NOTCH2 may also be cleaved by ELANE (Duan et al. 2004). Wild type ELANE inhibits NOTCH2 transcriptional activity in a dose-dependent manner (Duan et al. 2004).
References, PMID: 14673143

Reaction 5: Transcription of NOTCH2NLB gene
NOTCH2NLB gene [nucleoplasm] => NOTCH2NLB mRNA [cytosol]
Human-specific NOTCH2NLB gene, similar to NOTCH2NLA and NOTCH2NLC genes, localizes to the chromosomal band 1q21.1 and originates from the partial duplication of the NOTCH2 gene, which localizes to the chromosomal band 1p12 (Fiddes et al. 2018) or from duplication of the NOTCH2NLR gene (Fiddes et al. 2019). Fiddes et al. 2018 and Suzuki et al. 2018 reported that the duplicated segment of the NOTCH2 gene in NOTCH2NLA, NOTCH2NLB, NOTCH2NLC, and NOTCH2NLR includes the promoter region of NOTCH2 and exons 1-4 of NOTCH2 that encode EGF repeats 1-6. The duplicated segment does not include the NOTCH2 gene regions that encode the transmembrane and cytoplasmic domains (Fiddes et al. 2018). NOTCH2 introns 1-4 are also included in the duplicated segment (Suzuki et al. 2018). The fifth exon of NOTCH2NLA, NOTCH2NLB, NOTCH2NLC, and NOTCH2NLR is derived from the NOTCH2 intronic sequence (intron 4 of NOTCH2) and encodes a C-terminus of ~20 amino acids unique to NOTCH2NL proteins (Fiddes et al. 2018, Suzuki et al. 2018). Several polymorphic alleles (paratypes) of NOTCH2NLA, NOTCH2NLB and NOTCH2NLC genes exist in humans that mainly differ in their start and stop codons, thus producing polymorphic protein isoforms of different lengths (Fiddes et al. 2018). Occasionally, a protein product of an identical sequence can be produced by paratypes of two different NOTCH2NL genes (Fiddes et al. 2018). While all NOTCH2NL paratypes are transcribed, paratypes containing premature stop codons may not be translated (Fiddes et al. 2018). In addition to the specific combination of NOTCH2NL paratypes (called NOTCH2NL haplotype), individuals can also differ by the total copy number of NOTCH2NL genes, due to variability in the number of the copies of NOTCH2NLC (Fiddes et al. 2018).
NOTCH2NLB is secreted (Fiddes et al. 2018).
Mouse cortical organoids engineered to express ectopic human NOTCH2NLB construct show increased expression of genes involved in negative regulation of neuronal differentiation, such as Foxg1, Id4, Fezf2, Sox3, and Six3, and decreased expression of genes that promote neuronal differentiation, such as Cntn2, Nefl, Gap43, and Sox10 (Fiddes et al. 2018). Id4 has been previously reported as a Notch target gene during mouse brain development (Li et al. 2012, Boareto et al. 2017).
NOTCH2 is highly expressed throughout human embryonic corticogenesis, reaching a peak at gestational week 9, while NOTCH2NLA and NOTCH2NLB are expressed at lower levels between gestational weeks 7 and 9 and their expression increases at later stages, in gestational week 21, including in the germinal zones of the cortical wall, such as the outer subventricular zone (oSVZ) (Suzuki et al. 2018). Overall, during human embryonic corticogenesis, levels of NOTCH2NLB mRNA are the highest of the four NOTCH2NLs (Suzuki et al. 2018). By RNA in situ hybridization, NOTCH2 mRNA is expressed mostly along the apical part of the ventricular zone of the developing human brain, while mRNAs of NOTCH2NLs are detected throughout the ventricular zone (Suzuki et al. 2018).
In a human embryonic stem cell (hESC)-based in vitro model of human cortical neurogenesis, ectopic expression of NOTCH2NLB from a lentiviral vector during early stages of corticogenesis leads to increased clonal expansion of cortical progenitors accompanied by prolonged expression of SOX2, the latter indicative of a slower exhaustion of the progenitor pool, and generation of a higher number of neurons (Suzuki et al. 2018). After seven days of NOTCH2NLB overexpression, hESC-derived cortical progenitors show increased PAX6 expression (indicative of progenitor fate) and decreased TUBB3 expression (indicative of neuronal fate), decrease in cell cycle exit and increase in cell cycle re-entry, suggesting that NOTCH2NLB stimulates self-renewal and symmetric proliferative divisions (Suzuki et al. 2018). Overexpression of NOTCH1 intracellular domain (NICD1) in hESC-derived cortical progenitors has a similar effect as NOTCH2NLB overexpression (Suzuki et al. 2018), and both overexpressed NICD1 and overexpressed NOTCH2NLB lead to upregulation of the NOTCH target gene HES1 (Suzuki et al. 2018). The EGF repeats of NOTCH2NLB are critical for its role in cortical development (Suzuki et al. 2018).
In utero electroporation of human NOTCH2NLB expression construct into mouse embryonic cortex mainly affects Pax6-positive apical radial glia (aRG) cells in the ventricular zone, with no effect on Pax6-positive progenitors in more basal compartments, which may correspond to outer radial glia (oRG) progenitors, or on Eomes (Tbr2)-positive basal progenitors (Suzuki et al. 2018). The activity of NOTCH transcriptional reporter construct in the mouse cortex in vivo is increased by ectopic overexpression of NICD1 or NOTCH2NLB (Suzuki et al. 2018).
References, PMID: 29856955, 29856954, 31087184
Leads to: step 6

Reaction 6: Translation of NOTCH2NLB mRNA
NOTCH2NLB mRNA [cytosol] => NOTCH2NLB [extracellular region]
NOTCH2NLB mRNA is translated into NOTCH2NLB protein. The N-terminal portion of NOTCH2NLB corresponds to EGF repeats 1-6 of NOTCH2 (Fiddes et al. 2018). NOTCH2NLB does not contain regions that correspond to transmembrane and cytoplasmic domains of NOTCH2 (Fiddes et al. 2018). The C-terminus of ~20 amino acids is unique to NOTCH2NLs (Fiddes et al. 2018, Suzuki et al. 2018).
NOTCH2NLB is secreted (Fiddes et al. 2018).
The EGF repeats of NOTCH2NLB are critical for its role in cortical development (Suzuki et al. 2018).
References, PMID: 29856955, 29856954
Leads on, in another pathway, to: NOTCH2NLB, (NOTCH2NLA, NOTCH2NLC) bind DLL1, (DLL4, JAG1, JAG2) (in NOTCH2 Activation and Transmission of Signal to the Nucleus)

Reaction 7: Transcription of NOTCH2NLC gene
NOTCH2NLC gene [nucleoplasm] => NOTCH2NLC mRNA [cytosol]
Human-specific NOTCH2NLC gene, similar to NOTCH2NLA and NOTCH2NLB genes, localizes to the chromosomal band 1q21.1 and originates from the partial duplication of the NOTCH2 gene, which localizes to the chromosomal band 1p12 (Fiddes et al. 2018) or from duplication of the NOTCH2NLR gene (Fiddes et al. 2019). Fiddes et al. 2018 and Suzuki et al. 2018 reported that the duplicated segment of the NOTCH2 gene in NOTCH2NLA, NOTCH2NLB, NOTCH2NLC, and NOTCH2NLR includes the promoter region of NOTCH2 and exons 1-4 of NOTCH2 that encode EGF repeats 1-6. The duplicated segment does not include the NOTCH2 gene regions that encode the transmembrane and cytoplasmic domains (Fiddes et al. 2018). NOTCH2 introns 1-4 are also included in the duplicated segment (Suzuki et al. 2018). The fifth exon of NOTCH2NLA, NOTCH2NLB, NOTCH2NLC, and NOTCH2NLR is derived from the NOTCH2 intronic sequence (intron 4 of NOTCH2) and encodes a C-terminus of ~20 amino acids unique to NOTCH2NL proteins (Fiddes et al. 2018, Suzuki et al. 2018). Several polymorphic alleles (paratypes) of NOTCH2NLA, NOTCH2NLB and NOTCH2NLC genes exist in humans that mainly differ in their start and stop codons, thus producing polymorphic protein isoforms of different lengths (Fiddes et al. 2018). Occasionally, a protein product of an identical sequence can be produced by paratypes of two different NOTCH2NL genes (Fiddes et al. 2018). While all NOTCH2NL paratypes are transcribed, paratypes containing premature stop codons may not be translated (Fiddes et al. 2018). In addition to the specific combination of NOTCH2NL paratypes (called NOTCH2NL haplotype), individuals can also differ by the total copy number of NOTCH2NL genes, due to variability in the number of the copies of NOTCH2NLC (Fiddes et al. 2018).
NOTCH2NLC is thought to be secreted similar to NOCH2NLA and NOTCH2NLB (Fiddes et al. 2018).
During human embryonic corticogenesis, NOTCH2NLC mRNA is expressed at very low levels compared to NOTCH2NLB and NOTCH2NLA (Suzuki et al. 2018).
References, PMID: 29856955, 29856954, 31087184
Leads to: step 8

Reaction 8: Translation of NOTCH2NLC mRNA
NOTCH2NLC mRNA [cytosol] => NOTCH2NLC [extracellular region]
NOTCH2NLC mRNA is translated into NOTCH2NLC protein whose N-terminal part corresponds to EGF repeats 1-6 of NOTCH2 (Fiddes et al. 2018). NOTCH2NLC does not contain regions that correspond to the transmembrane and cytoplasmic domains of NOTCH2 (Fiddes et al. 2018). The C-terminus of ~20 amino acids unique to NOTCH2NLs (Fiddes et al. 2018, Suzuki et al. 2018).
NOTCH2NLC is thought to be secreted like NOCH2NLA and NOTCH2NLB (Fiddes et al. 2018).
References, PMID: 29856955, 29856954
Leads on, in another pathway, to: NOTCH2NLB, (NOTCH2NLA, NOTCH2NLC) bind DLL1, (DLL4, JAG1, JAG2) (in NOTCH2 Activation and Transmission of Signal to the Nucleus)

Reaction 9: Transcription of NOTCH2NLR gene
NOTCH2NLR gene [nucleoplasm] => NOTCH2NLR mRNA [cytosol]
Human-specific NOTCH2NLR gene which, similar to NOTCH2NLA, NOTCH2NLB, and NOTCHLC genes, originates from the partial duplication of the NOTCH2 gene, localizes to the chromosomal band 1p12, in the vicinity of the NOTCH2 gene (Fiddes et al. 2018). Fiddes et al. 2018 and Suzuki et al. 2018 reported that the duplicated segment of the NOTCH2 gene in NOTCH2NLA, NOTCH2NLB, NOTCH2NLC, and NOTCH2NLR includes the promoter region of NOTCH2 and exons 1-4 of NOTCH2 that encode EGF repeats 1-6. The duplicated segment does not include the NOTCH2 gene regions that encode the transmembrane and cytoplasmic domains (Fiddes et al. 2018). NOTCH2 introns 1-4 are also included in the duplicated segment (Suzuki et al. 2018). The fifth exon of NOTCH2NLA, NOTCH2NLB, NOTCH2NLC, and NOTCH2NLR is derived from the NOTCH2 intronic sequence (intron 4 of NOTCH2) and encodes a C-terminus of ~20 amino acids unique to NOTCH2NL proteins (Fiddes et al. 2018, Suzuki et al. 2018). In NOTCH2NLA, NOTCH2NLB, and NOTCH2NLC, but not in NOTCH2NLR, the fifth exon contains a 4 bp deletion compared to the original ancestral NOTCH2 intronic sequence (Fiddes et al. 2018). The presence of the ancestral 4 bp sequence changes the putative C-terminal sequence of NOTCH2NLR protein compared with other NOTCH2NL proteins and, based on in vitro studies, negatively affects protein expression (Fiddes et al. 2018). It is uncertain whether NOTCH2NLR transcripts are translated or whether NOTCH2NLR is a non-functional pseudogene (Fiddes et al. 2018). Therefore, only expression of NOTCH2NLR mRNA is shown.
During human embryonic corticogenesis, NOTCH2NLR mRNA is expressed at the lowest level in comparison with the other three NOTCH2NLs (NOTCH2NLB > NOTCH2NLA >> NOTCH2NLC > NOTCH2NLR) (Suzuki et al. 2018).
References, PMID: 29856955, 29856954

Participating genes (5): ELANE, NOTCH2NLA, NOTCH2NLB, NOTCH2NLC, NOTCH2NLR